MNXR162352: Transport of ProPhe, Extracellular

Reaction: PMF (MNXM01) [side 1] + Pro-Phe (MNXM738623) [side 1] = PMF (MNXM01) [side 2] + Pro-Phe (MNXM738623) [side 2]
Mass and charge balanced. Transport between compartments.
Compounds:
- PMF (MNXM01; mnx:PMF), H, charge 1, SMILES [H+]
- Pro-Phe (MNXM738623; chebi:74795), C14H18N2O3, charge 0, SMILES O=C(O)[C@H](CC1=CC=CC=C1)NC(=O)[C@@H]1CCCN1

The same reaction in each source database:
- BiGG PROPHEt (Transport of ProPhe, Extracellular): H+ [cytosol] + Prolyl-Phenylalanine [cytosol] = H+ [extracellular] + Prolyl-Phenylalanine [extracellular]
- VMH PROPHEt: h [extracellular] + Prolyl-Phenylalanine [extracellular] => h [cytosol] + Prolyl-Phenylalanine [cytosol]
